Possible Homo sapiens genes, matched automatically to the figure's text: MESP1, DKK1, CTNNB1, MIR1-2

Caption: The biphasic role of wnt/β-catenin pathway in heart muscle development. (A) Wnt/β-catenin pathway promotes mesoderm specification in the early stages of hESC differentiation, while, its activation inhibits CM differentiation in the later stages. The cardiac differentiation inducer Mesp1 activates the inhibitor of canonical wnts, Dkk1, promoting CM differentiation. Moreover, the presence of wnt ligands inhibit GSK3β and lead to β-catenin stabilization in the cytoplasm and its traslocation into the nucleus promoting CM proliferation. (B) The overexpression of miR1-2 induces the expression of cardiac specific genes BM-MSCs and activates the wnt/β-catenin signaling pathway promoting their cardiac differentiation. (C) Wnt-3a, wnt-3a-conditioned medium and BIO stimulate CSC proliferation and clonogenicity, while, significantly inhibit CSC differentiation into myocyte-committed cells. In contrast, Dkk1 decreases CSC proliferation and clonogenicity and promotes myocyte specification, through the inhibition of the canonical wnt pathway. hESCs: human Embrionic Stem Cells; CMs: Cardiomyocytes; Dkk-1: Dickkopf-related protein 1; GSK3-β: Glycogen synthase kinase 3- β; BM-MSCs: Bone Marrow derived Mesenchimal Stem Cells; Nkx2.5: NK2 transcription factor related locus 5; cTnI: cardiac Troponin I; CSCs: Cardiac Stem Cells; JNK: c-Jun N-terminal kinase; BIO: bromoindirubin-3′-oxime; ↑ increase.
Paper: The Potential Properties of Natural Compounds in Cardiac Stem Cell Activation: Their Role in Myocardial Regeneration. Cristina Carresi, et al. Nutrients. 2021 Jan;13(1):275. PMC7833367, F2
Pathway figure: Biphasic role of wnt/Beta-catenin pathway in heart muscle development
